Pathway figure: Enhanced 15-lipoxygenase activity and elevated eicosanoid production in kidney tumor microenvironment contribute to the inflammation and immune suppression
Paper: Enhanced 15-lipoxygenase activity and elevated eicosanoid production in kidney tumor microenvironment contribute to the inflammation and immune suppression. Sergei Kusmartsev. Oncoimmunology. 2012 Mar 1;1(2):249-251. PMC3377006, F1
Automatic matches of the figure's words to Homo sapiens gene names (unchecked): FOXP3, CD4, TAM

Caption: Figure 1. Tumor-associated macrophages contribute to the cancer immune suppression and cancer inflammation in RCC via enhanced 15-LOX2/15-S-HETE pathway. Enhanced 15-LOX2 activity and elevated levels of eicosanoids of RCC tumor-microenvironment enable increased production of pro-inflammatory chemokine CCL2. Elevated levels of CCL2 in tumor lead to migration of CCR2-expressing monocytes from peripheral blood to the tumor. In tumor tissue recruited monocytes differentiate in 15-LOX-expressing tumor-associated macrophages (TAMs). High 15-LOX2 expression/activity in TAMs results in elevated secretion of arachidonate metabolites and increased production of IL-10 and CCL2 by TAMs and T cells. In addition, TAMs efficiently convert T cells into FOXP3+ T regs. Together, elevated levels of IL-10 and T regs promote local immunosuppression and T cell tolerance in RCC tumor microenvironment.
